Olfr1013 (MGI:MGI:3030847)
GO-CAM causal activity model. Organism: Mus musculus.

Annotated activities:
- Or9g19 acts causally upstream of or within G protein-coupled receptor signaling pathway [sequence alignment: PMID 14611657]
- Or9g19 acts causally upstream of or within sensory perception of smell [sequence alignment: PMID 14611657]
- Or9g19 has olfactory receptor activity [sequence alignment: PMID 14611657]
Other statements:
- Or9g19 (located in membrane) [sequence alignment: PMID 14611657]